Kinetic measurements of one enzymatic reaction
Homo sapiens: beta-ketoacyl-acyl-carrier-protein synthase I (EC 2.3.1.41), OXSM (Q9NWU1). Source: Cloning, expression, and characterization of the human mitochondrial beta-ketoacyl synthase. Complementation of the yeast CEM1 knock-out strain (PMID 15668256).
  forward direction; rate law Michaelis-Menten; recombinant; pH 6.8, 37 °C; concentration(unknown compound) 2.7e-08 M, kcat/Km(Octanoyl-[acp]) 0.01833 M^-1 s^-1, concentration(Octanoyl-[acp]) 1e-06 to 3e-05 M, Vmax 4.517e-06 ± 8.167e-08 mol s^-1 g^-1, Km(Octanoyl-[acp]) 1.09e-05 ± 1e-06 M

Reaction: Malonyl-[acyl-carrier protein] + Octanoyl-[acp] <-> CO2 + Holo-[acyl-carrier protein] + 3-Oxodecanoyl-[acp] (SABIO-RK)